A KEGG ortholog group

Functional classification
- KEGG Orthology (KO) > Brite Hierarchies > Protein families: signaling and cellular processes > Glycosylphosphatidylinositol (GPI)-anchored proteins
- Glycosylphosphatidylinositol (GPI)-anchored proteins > Antigens

The ortholog described above: mucin TcMUCII
KEGG ortholog K19896
Symbol: MUCII

References
- Soares RP et al. Intraspecies variation in Trypanosoma cruzi GPI-mucins: biological activities and differential expression of alpha-galactosyl residues. Am J Trop Med Hyg 87:87-96 (2012) PMID:22764297
